Emodin (cpd07232) in ModelSEED biochemistry

formula C15H10O5, charge 0, mass 270.0; SMILES Cc1cc(O)c2c(c1)C(=O)c1cc(O)cc(O)c1C2=O; InChIKey RHMXXJGYXNZAPX-UHFFFAOYSA-N

Synonyms: 1,3,8-Trihydroxy-6-methyl-9,10-anthracenedione; 1,3,8-Trihydroxy-6-methyl-9,10-anthraquinone; 3-Methyl-1,6,8-trihydroxyanthraquinone; 4,5-dihydroxy-7-methyl-9,10-dioxo-9,10-dihydroanthracen-2-olate; 6-Methyl-1,3,8-trihydroxyanthraquinone; Emodol

KEGG C10343; MetaCyc CPD-8215; ChEBI 77659

Formed in:
- O2 + 1,3,8-Trihydroxy-6-methylanthrone => H2O + Emodin (rxn25348)
- H2O + emodin dianthrone => Emodin + 1,3,8-Trihydroxy-6-methylanthrone (rxn44893)
- Chrysophanol => Emodin (rxn59471)
Consumed in:
- NADPH + H+ + Emodin <=> H2O + NADP + Chrysophanol (rxn24899)
- S-Adenosyl-L-methionine + Emodin <=> S-Adenosyl-homocysteine + H+ + Questin (rxn40265, EC 2.1.1.283)
- 2 Emodin <=> 2 H2O + 2 H+ + Hypericin (rxn41737)
- H+ + Emodin + Donor-H2 <=> Acceptor + 3,8,9,10-tetrahydroxy-6-methyl-1,4-dihydroanthracen-1-one (rxn60161)